EPHA2
Organism: Homo sapiens

Complexes listed under this subunit:
1. INPPL1, EPHA2 [PDB; PDB:2kso]
2. EPHA1 x2, EPHA2 x3 [PDB; PDB:3kka]
3. EPHA2 x2, EFNA5 x2 [PDB; PDB:3mx0, PDB:2x11]
4. EFNA1 x8, EPHA2 x8 [PDB; PDB:3hei, PDB:3czu, PDB:3mbw]
5. TIAM1-EFNB1-EPHA2 complex: EPHA2, EFNB1, TIAM1 [CORUM, Compleat; PMID 14988728]
6. Tiam1-Efnb1-Epha2 complex: EPHA2, EFNB1, TIAM1, TIAM2 [Compleat; PMID 14988728]
7. EPHA2 x2 [PDB; PDB:1mqb, PDB:7kjc, PDB:6nkp, PDB:3skj, PDB:8t9b, PDB:8tv5, PDB:6nk1, PDB:6njz]